Organism: Salmonella paratyphi A (strain AKU_12601)

Sub-pathway: (S)-dihydroorotate from bicarbonate
Step 2 of 3: Aspartate carbamoyltransferase catalytic subunit, gene pyrB (SSPA3958), UniProt B5BKQ9, EC 2.1.3.2
  carbamoyl phosphate + L-aspartate = N-carbamoyl-L-aspartate + phosphate + H(+) [RHEA:20013]
  Evidence for the pathway: by sequence model
Step 3 of 3: Dihydroorotase, gene pyrC (SSPA1569), UniProt B5BBC6, EC 3.5.2.3
  (S)-dihydroorotate + H2O = N-carbamoyl-L-aspartate + H(+) [RHEA:24296]
  Cofactors: Zn(2+)
  Function: Catalyzes the reversible cyclization of carbamoyl aspartate to dihydroorotate.
  Evidence for the pathway: by sequence model

Sub-pathway: orotate from (S)-dihydroorotate (quinone route)
Step 1 of 1: Dihydroorotate dehydrogenase (quinone), gene pyrD (SSPA1665), UniProt B5BBM2, EC 1.3.5.2
  (S)-dihydroorotate + a quinone = orotate + a quinol [RHEA:30187]
  Cofactors: FMN
  Location: Cell membrane; Peripheral membrane protein
  Function: Catalyzes the conversion of dihydroorotate to orotate with quinone as electron acceptor.
  Evidence for the pathway: by sequence model

Sub-pathway: UMP from orotate
Step 1 of 2: Orotate phosphoribosyltransferase, gene pyrE (SSPA3348), UniProt B5BI16, EC 2.4.2.10
  orotidine 5'-phosphate + diphosphate = orotate + 5-phospho-alpha-D-ribose 1-diphosphate [RHEA:10380]
  Cofactors: Mg(2+)
  Evidence for the pathway: by sequence model
Step 2 of 2: Orotidine 5'-phosphate decarboxylase, gene pyrF (SSPA1088), UniProt B5BID8, EC 4.1.1.23
  orotidine 5'-phosphate + H(+) = UMP + CO2 [RHEA:11596]
  Function: Catalyzes the decarboxylation of orotidine 5'-monophosphate (OMP) to uridine 5'-monophosphate (UMP).
  Evidence for the pathway: by sequence model

Pathway: UMP biosynthesis via de novo pathway (pyrimidine metabolism) in Salmonella paratyphi A (strain AKU_12601).
